Gene cluster studied by experiment.
Organism: Bacteroides sp. 1_1_30
Genome: GL945092.1, 21043-32944
Loci: HMPREF0127_01346-HMPREF0127_01352
Evidence: sequence homology analysis, NMR, size-exclusion chromatography, clone and expression, recombinant protein expression, enzyme kinetic analysis
PMID: 29795267

Genes in order:

HMPREF0127_01346, 1-2208 (-): CAZyme, PL17_2 + PL17
HMPREF0127_01347, 2255-4519 (-): CAZyme, PL6 + PL6_1
HMPREF0127_01348, 4523-6205 (-): hypothetical protein
HMPREF0127_01349, 6226-7746 (-): transporter, TC 8.A.46.1.5
HMPREF0127_01350, 7759-10941 (-): transporter, TC 1.B.14.6.1
HMPREF0127_01351, 11044-11160 (-): hypothetical protein
HMPREF0127_01352, 11183-11902 (+): transcription factor, GntR,DBD-SUPERFAMILY + 0039384

Name of this entry: alginate degradation locus of Bacteroides sp. 1_1_30 (PUL0055).